The proto-oncogene c-Src and its downstream signaling pathways are inhibited by the metastasis suppressor, NDRG1
The proto-oncogene c-Src and its downstream signaling pathways are inhibited by the metastasis suppressor, NDRG1. Wensheng Liu, et al. Oncotarget. 2015 Apr 20;6(11):8851-8874. PMC4496188, Figure 10

NDRG1 expression inhibits c-Src phosphorylation at its activating site (Tyr416). This occurs through NDRG1-induced reduction in EGFR expression, abrogation of EGF-mediated EGFR activation, and thus preventing the EGFR-c-Src interaction. Moreover, NDRG1 is shown to suppress Rac1 activity by modulating the phosphorylation of a c-Src downstream effector, namely p130Cas and its association to CrkII, which acts as a molecular switch to activate Rac1. Additionally, NDRG1 also affected another signaling molecule involved in modulating Rac1 signaling, namely c-Abl activation, which inhibited the phosphorylation of CrkII which is required for activation of Rac1 signaling.

Text mining of the figure suggests these Homo sapiens genes: EGF, EGFR, SRC, NDRG1, RAC1, PAK1
